# Freeze-dried habu antivenom, equine (JP18)
KEGG drug D05317

[Efficacy]
Antitoxin

[Classification]
Therapeutic category of drugs in Japan > 6  Agents against pathologic organisms and parasites > 63  Biological preparations > 633  Antitoxins, anti-leptospiral sera > 6331  Antitoxins
Drugs listed in the Japanese Pharmacopoeia > Chemicals

[Comment]
Therapeutic category: 6331
Product: D05317<JP>

[Cross-references]
PubChem: 17398276
